Organism: Escherichia coli K-12 MG1655
Source: RegulonDB 14.5
Location: 897989-899645, forward strand
Promoter sequences: the transcription start is the capital letter

Genes in order:
1. ybjO (b0858): putative inner membrane protein
2. rlmC (b0859): 23S rRNA m5U747 methyltransferase

Transcription units:
- ybjO, rlmC. Weak evidence.

Operon: ybjO-rlmC
